# CRY1
Organism: Homo sapiens

Complexes listed under this subunit:
CRY1-Core clock complex: BMAL1, CLOCK, CRY1 [CORUM; PMID 28388406]
Cry1-Per2 complex: PER2, CRY1 [ComplexPortal; PMID 23887727, 14755292]
Cry1-Per3 complex: PER3, CRY1 [ComplexPortal; PMID 23887727, 14755292]
Cry1-Per1 complex: PER1, CRY1 [ComplexPortal, hu.MAP, hu.MAP2; PMID 23887727, 14755292]